Pathway figure: The Chromatin Signaling Pathway: Diverse Mechanisms of Recruitment of Histone-Modifying Enzymes and Varied Biological Outcomes
Paper: The Chromatin Signaling Pathway: Diverse Mechanisms of Recruitment of Histone-Modifying Enzymes and Varied Biological Outcomes. Edwin Smith, et al. Mol Cell. ;40(5):689-701. PMC3037032, F5
Automatic matches of the figure's words to Drosophila melanogaster gene names (unchecked): Set1, Wdr82, pic, Bre1

Caption: (A) Mammalian Set1/COMPASS is recruited to chromatin of transcriptionally active genes through interaction with the Paf1 Complex (1) (), where it is only capable of implementing H3K4 monomethylation. Upon H2B monoubiquitination (H2Bub) by Rad6/Bre1 (2), WDR82 (Cps35 in yeast) interacts with chromatin and associates with COMPASS (3), enabling the complex to trimethylate H3K4 (4), whose presence at promoters is a mark of actively transcribed genes (see ). (B) MLL is part of a COMPASS-like complex that shares many subunits, but importantly lacks WDR82, and therefore, its methyltransferase activity is likely to be independent of H2Bub. MLL, like its Drosophila homolog Trithorax, is well known for its role in activating Hox genes. Recruitment of MLL via Menin and sequence-specific binding factors could help activate transcription of its target loci by mediating trimethylation of H3K4 (1) which can form a binding site for TAF3, a component of TFIID in the pre-initiation complexes (PIC) (2), thereby, mediating recruitment or stabilization and the basal machinery (PIC) and RNA Pol II (3) (; ). Thus, H3K4 trimethylation implemented by the MLL complexes is instructive for transcription (), while H3K4 trimethylation implemented by Set1/COMPASS may be recruited subsequent to initiation of transcription by PIC and RNA Pol II through the H2Bub-WDR82 pathway (; ).
